Equation: D-mannose = D-fructose
Left side:
- D-mannose [D-mannopyranose]: CHEBI:4208; formula C6H12O6, charge 0; SMILES OC[C@H]1OC(O)[C@@H](O)[C@@H](O)[C@@H]1O
Right side:
- D-fructose [D-fructofuranose]: CHEBI:37721; formula C6H12O6, charge 0; SMILES OC[C@H]1OC(O)(CO)[C@@H](O)[C@@H]1O
Reaction SMILES (left to right): OC[C@H]1OC(O)[C@@H](O)[C@@H](O)[C@@H]1O>>OC[C@H]1OC(O)(CO)[C@@H](O)[C@@H]1O
Status: approved, chemically balanced.

Enzymes curated in Swiss-Prot (6 proteins, 6 organisms):
- Escherichia coli O157:H7: Z5688 (A0A6M7H989; experimental; PMID:20615418)
- Marinomonas mediterranea (strain ATCC 700492 / JCM 21426 / NBRC 103028 / MMB-1): Marme_2490 (F2JVT6; experimental; PMID:29107017)
- Pseudomonas cannabina pv. alisalensis: ALO83_00665 (A0A0P9JFY5; experimental; PMID:33484446)
- Serratia proteamaculans: lyxi (D5MTT1; experimental; PMID:20695994)
- Thermobifida fusca (Thermomonospora fusca): manI (A0A077LPS9; experimental)
- Thermosediminibacter oceani (strain ATCC BAA-1034 / DSM 16646 / JW/IW-1228P): Toce_1877 (D9RZ53; experimental)

Literature: PMID:29569257, PMID:13278359

Enzyme classification: EC 5.3.1.7, mannose isomerase
Gene Ontology function: GO:0050089 mannose isomerase activity
Cross-references: MetaCyc MANNOSE-ISOMERASE-RXN; KEGG R00877
Rhea entry RHEA:22604.
